# gemtuzumab ozogamicin
Type: antibody
Organism: Homo sapiens
Identifier: DB00056

Targets:
1. gemtuzumab ozogamicin (antibody) down-regulates the activity of CD33 by binding. PMID 11410481